Reaction: H2O + sn-Glycero-3-phosphocholine <-> Glycerol + Choline phosphate (SABIO-RK)
KEGG Reaction: R02591
MetaNetX Reaction: MNXR107601
Rhea Reaction: 19547
MetaCyc Reaction: 3.1.4.38-RXN

Bos taurus: glycerophosphocholine cholinephosphodiesterase (EC 3.1.4.38).
  H2O + sn-Glycero-3-phosphocholine => Choline phosphate + Glycerol; pH 8, 37 °C; kcat 65 s^-1, kcat/Km(sn-Glycero-3-phosphocholine) 1e+04 M^-1 s^-1, Km(sn-Glycero-3-phosphocholine) 0.005 M
Escherichia coli: glycerophosphocholine phosphodiesterase (EC 3.1.4.2), glpQ (P09394). Source: Purification and characterization of glpQ-encoded glycerophosphodiester phosphodiesterase from Escherichia coli K-12 (PMID 2829735).
  sn-Glycero-3-phosphocholine + H2O => Glycerol + Choline phosphate; activated by Ca2+; pH 9, 25 °C; concentration(Ca2+) 1e-05 M, Vmax 0.003 mol s^-1 g^-1, Km(sn-Glycero-3-phosphocholine) 0.00028 M, concentration(sn-Glycero-3-phosphocholine) 0.001 M